A glycan

Properties
  Mass: 3335 (Asn)
  Composition: (Gal)7 (GlcNAc)7 (Man)3 (Neu5Ac)1 (Asn)1

The glycan described above: (Gal)7 (GlcNAc)7 (Man)3 (Neu5Ac)1 (Asn)1
KEGG glycan G04046

Cross-references
  CCSD
  GlyTouCan: G90530NC
  JCGGDB: JCGG-STR026467
